Relations of Homo sapiens STK10 in PhosphoSitePlus, through Pathway Commons

STK10 controls phosphorylation of EZR [PMID 10893267, 10970850, 11146558, 14504278, 14993232, 15197272 and 49 more]; MSN [PMID 9516463, 10480873, 11146558, 14504278, 15634677, 15676024 and 25 more]; PLK1 [PMID 10980711, 11854496, 12207013, 15611664, 15713655, 18477460 and 72 more]; RDX [PMID 11146558, 14504278, 15676024, 17447891, 19255442, 19395553 and 14 more].